Organism: Salinispora arenicola (strain CNS-205)

Member: Phospho-N-acetylmuramoyl-pentapeptide-transferase, gene mraY (Sare_3441), UniProt A8LX83, EC 2.7.8.13
  UDP-N-acetyl-alpha-D-muramoyl-L-alanyl-gamma-D-glutamyl-meso-2,6-diaminopimeloyl-D-alanyl-D-alanine + di-trans,octa-cis-undecaprenyl phosphate = di-trans,octa-cis-undecaprenyl diphospho-N-acetyl-alpha-D-muramoyl-L-alanyl-D-glutamyl-meso-2,6-diaminopimeloyl-D-alanyl-D-alanine + UMP [RHEA:28386]
  Cofactors: Mg(2+)
  Location: Cell membrane; Multi-pass membrane protein
  Function: Catalyzes the initial step of the lipid cycle reactions in the biosynthesis of the cell wall peptidoglycan: transfers peptidoglycan precursor phospho-MurNAc-pentapeptide from UDP-MurNAc-pentapeptide onto the lipid carrier undecaprenyl phosphate, yielding undecaprenyl-pyrophosphoryl-MurNAc-pentapeptide, known as lipid I.
  Evidence for the pathway: by sequence model
Member: UDP-N-acetylenolpyruvoylglucosamine reductase, gene murB (Sare_0395), UniProt A8LZF8, EC 1.3.1.98
  UDP-N-acetyl-alpha-D-muramate + NADP(+) = UDP-N-acetyl-3-O-(1-carboxyvinyl)-alpha-D-glucosamine + NADPH + H(+) [RHEA:12248]
  Cofactors: FAD
  Location: Cytoplasm
  Evidence for the pathway: by sequence model
Member: UDP-N-acetylmuramate--L-alanine ligase, gene murC (Sare_3438), UniProt A8LX80, EC 6.3.2.8
  UDP-N-acetyl-alpha-D-muramate + L-alanine + ATP = UDP-N-acetyl-alpha-D-muramoyl-L-alanine + ADP + phosphate + H(+) [RHEA:23372]
  Location: Cytoplasm
  Evidence for the pathway: by sequence model

Pathway: peptidoglycan biosynthesis (cell wall biogenesis) in Salinispora arenicola (strain CNS-205).
